NRXN1
Organism: Homo sapiens
Identifier: Q9ULB1
Protein name: Neurexin-1

Regulation collected from pathway and interaction resources:
NLGN1 (Neuroligin-1) activates NRXN1 [BioGRID, CellPhoneDB, CellTalkDB, EMBRACE, Fantom5, HINT, HPMR, HPRD, ICELLNET, Ramilowski2015, SIGNOR, STRING, Wang, connectomeDB2020, iTALK; PMID 14522992, 8576240, 12796785, 22750515, 145, 18923512]
NLGN3 (Neuroligin-3) activates NRXN1 [CellPhoneDB, CellTalkDB, Fantom5, HPMR, HPRD, Ramilowski2015, SIGNOR, STRING, Wang, connectomeDB2020, iTALK; PMID 8576240, 9325340, 933, 18923512]
CASK (Peripheral plasma membrane protein CASK) acts on NRXN1 [HPRD, PhosphoPoint, PhosphoSite; PMID 11036064, 8786425, 18423203]
NLGN2 (Neuroligin-2) activates NRXN1 [CellPhoneDB, CellTalkDB, EMBRACE, Fantom5, HPMR, HPRD, Ramilowski2015, SIGNOR, Wang, connectomeDB2020, iTALK; PMID 85762408576240, 8576240, 18923512]
NLGN4X (Neuroligin-4, X-linked) activates NRXN1 [CellPhoneDB, SIGNOR, connectomeDB2020; PMID 18923512, 20543817]
NXPH1 (Neurexophilin-1) activates NRXN1 [CellTalkDB, EMBRACE, Fantom5, HPMR, HPRD, Ramilowski2015, SIGNOR, Wang, connectomeDB2020, iTALK; PMID 8699246, 9856994]
NXPH3 (Neurexophilin-3) activates NRXN1 [CellTalkDB, EMBRACE, Fantom5, HPMR, HPRD, Ramilowski2015, Wang, connectomeDB2020, iTALK; PMID 98569949856994, 9856994]
APBA1 (Amyloid-beta A4 precursor protein-binding family A member 1) activates NRXN1 [HPRD, SIGNOR; PMID 11036064]
APBA2 (Amyloid-beta A4 precursor protein-binding family A member 2) activates NRXN1 [HPRD, SIGNOR; PMID 11036064]
CAV3+DAG1+DMD+DTNA+DTNB+LAMA2+NOS1+SGCA+SGCB+SGCD+SGCG+SNTA1+SNTB1+SNTB2+SNTG1+SNTG2 complex activates NRXN1 [SIGNOR; PMID 11470830]
KHDRBS1 (KH domain-containing, RNA-binding, signal transduction-associated protein 1) activates NRXN1 [SIGNOR; PMID 22196734]
NLGN4Y (Neuroligin-4, Y-linked) activates NRXN1 [CellPhoneDB, SIGNOR; PMID 18923512]
NXPH2 (Neurexophilin-2) acts on NRXN1 [CellTalkDB, Cellinker, EMBRACE, Fantom5, HPRD, Ramilowski2015, connectomeDB2020, iTALK; PMID 8699246]
RPH3A (Rabphilin-3A) acts on NRXN1 [CellTalkDB, Cellinker, EMBRACE, Fantom5, HPRD, Ramilowski2015, connectomeDB2020, iTALK; PMID 8901523]
STXBP1 (Syntaxin-binding protein 1) activates NRXN1 [SIGNOR; PMID 11036064]
SYTL3 (Synaptotagmin-like protein 3) acts on NRXN1 [CellTalkDB, Cellinker, EMBRACE, Fantom5, HPRD, Ramilowski2015, iTALK; PMID 11243866]
ASH1L (Histone-lysine N-methyltransferase ASH1L) represses transcription of NRXN1 [SIGNOR; PMID 27229316]
TCF4 (Transcription factor 4) induces transcription of NRXN1 [ReMap, SIGNOR, TRRUST, DoRothEA confidence A; PMID 22777675]
Phosphorylation at Ser1529 by CASK [PhosphoSite]
Phosphorylation at Ser1530 by CASK [PhosphoSite]
Phosphorylation at Ser1533 by CASK [PhosphoSite]
Binding partners, no direction known: MACF1 [HPRD, SPIKE; PMID 12421765, 17145710]; MACF1 [HPRD, SPIKE; PMID 12421765, 17145710]; MYO16 [HPRD, SPIKE; PMID 12421765]; PDZD2 [HPRD, SPIKE; PMID 12421765, 17145710]; SIPA1L1 [HPRD, SPIKE; PMID 12421765, 17145710]

Intercellular roles and location: adhesion, cell adhesion, cell surface, cell surface ligand, extracellular, intracellular, ligand, plasma membrane, plasma membrane transmembrane, transmembrane, transmembrane predicted
SIGNOR pathways: Neurotransmitters release